Relations of Homo sapiens CCDC169-SOHLH2 in Comparative Toxicogenomics Database, through Pathway Commons

CCDC169-SOHLH2 is affected by 2-palmitoylglycerol [PMID 37199045]; 4,4'-sulfonyldiphenol [PMID 31601247].